The Plant Defensin (Plant Defensin) Family (TC 1.C.45)

Transporter Classification Database family. Class 1: Channels/Pores; subclass 1.C: Pore-Forming Toxins (Proteins and Peptides). Superfamily: Defensin Superfamily.

Plant defensins form ion channels capable of transporting H+, Ca2+ and K+. However a concentration as great as 10x above the toxic concentration may be required to demonstrate increased permeability. The mature peptides are about 45-54aas in length. They possess eight disulfide linked cysteines. They were initially called γ-thionins, but x-ray analyses revealed that thionins and plant defensins are structurally unrelated. Defensins are typified by a triple stranded antiparallel β-sheet plus one α-helix. The two cysteines in the CXXXC segment of the α-helix are connected to the two cysteines in the CXC segment of the C-terminal β-strand. They resemble insect defensins in fold except for the amino terminal β-strand of the plant defensins. The conserved residues include the 8 Cs, 2 Gs (at positions 13 and 34), an aromatic residue (at position 11), and an E (at position 29). Multiple plant defensin genes are found in a single plant genome.

Shafee et al. 2016 have suggested that defensins and small defensin-like proteins fall into two superfamilies, which they call the cis-defensins (broadly distributed in living organisms) and the trans-defensins (narrowly distrubuted). They suggest that these two groups of proteins converged to show similar sequences, secondary and tertiary structures, and disulfide connectivities, with overlapping organismal sources and functions, in spite of their independent origins. The functions of these short proteins vary tremendously including pore formation, bacterial and fungal toxicity, lipid targeting, toxic receptor and channel interactions, fertilization, protease inhibiton and stress adaptation. However, as noted by the authors, alternative pathways involving divergent evolution from a common evolutionary source could have also occurred although they consider this possibility less likely (Shafee et al. 2017).

The generalized transport reaction catalyzed by plant defensins is:

small molecules (in) ⇌ small molecules (out)